Pathway: coenzyme F420 biosynthesis
Organism: Thermobifida fusca (strain YX)

Class: Cofactor biosynthesis

Member: Phosphoenolpyruvate transferase, gene fbiA (Tfu_2517), UniProt Q47LX2, EC 2.7.8.28
  enolpyruvoyl-2-diphospho-5'-guanosine + 7,8-didemethyl-8-hydroxy-5-deazariboflavin = dehydro coenzyme F420-0 + GMP + H(+) [RHEA:27510]
  Cofactors: Mg(2+)
  Function: Catalyzes the transfer of the phosphoenolpyruvate moiety from enoylpyruvoyl-2-diphospho-5'-guanosine (EPPG) to 7,8-didemethyl-8-hydroxy-5-deazariboflavin (FO) with the formation of dehydro coenzyme F420-0 and GMP.
  Evidence for the pathway: by sequence model
